SYN1 (synapsin I)
Signalling relations curated in SPIKE. Organism: Homo sapiens.

Member of: t-SNARE (family)
Upstream: ATM regulates (effect not stated) SYN1 by phosphorylation [Matsuoka 2007, PMID 17525332]
Interacts with: SH3GL3 (IP) [PMID 16713569]; CRK (IP) [PMID 16713569]; KAT5 (IP) [PMID 16169070]; OTOF [PMID 17055430, 18287496, 19004828]; SYN1 (Y2H) [PMID 16169070]; SYN1 (Y2H) [PMID 16169070]; VIM (IP) [PMID 16169070]